MNXR122107: reaction in the MetaNetX namespace

Reaction: isoliquiritigenin (MNXM1106769) + a reduced flavin (MNXM728238) + O2 (MNXM735438) = an oxidized flavin (MNXM729100) + butein (MNXM736300) + H2O (WATER)
Not balanced or not checked.
Compounds:
- isoliquiritigenin (MNXM1106769; chebi:310312), C15H12O4, charge 0, SMILES O=C(/C=C/C1=CC=C(O)C=C1)C1=C(O)C=C(O)C=C1
- a reduced flavin (MNXM728238; chebi:62787), C12H11N4O2*, charge 0, SMILES [*]N1C2=CC(C)=C(C)C=C2NC2=C1NC(=O)NC2=O
- O2 (MNXM735438; chebi:15379), O2, charge 0, SMILES O=O
- an oxidized flavin (MNXM729100; chebi:60531), C12H8N4O2*, charge -1, SMILES [*]N1C2=CC(C)=C(C)C=C2N=C2C(=O)[N-]C(=O)N=C21
- butein (MNXM736300; chebi:3237), C15H12O5, charge 0, SMILES O=C(/C=C/C1=CC(O)=C(O)C=C1)C1=C(O)C=C(O)C=C1
- H2O (WATER; mnx:WATER), H2O, charge 0, SMILES [H]O[H]
EC numbers: 1.14.14

The same reaction in each source database:
- MetaCyc RXN-8009: isoliquiritigenin + dioxygen + a reduced [NADPH-hemoprotein reductase] => butein + an oxidized [NADPH-hemoprotein reductase] + H2O
